triphenyl phosphate
organism not stated, Comparative Toxicogenomics Database, MeSH C005445

Interactions in context:
- triphenyl phosphate analog promotes the reaction [PPARG protein binds to FABP4 enhancer] (PMID 28437481)
- triphenyl phosphate promotes the reaction [PPARG protein binds to FABP4 enhancer] (PMID 28437481)
